Thiamine diphosphate biosynthesis in Pseudoalteromonas translucida (strain TAC 125)

Class: Cofactor biosynthesis

Member: Phosphomethylpyrimidine synthase, gene thiC (PSHAa0480), UniProt Q3IFN9, EC 4.1.99.17
  5-amino-1-(5-phospho-beta-D-ribosyl)imidazole + S-adenosyl-L-methionine = 4-amino-2-methyl-5-(phosphooxymethyl)pyrimidine + CO + 5'-deoxyadenosine + formate + L-methionine + 3 H(+) [RHEA:24840]
  Cofactors: [4Fe-4S] cluster
  Function: Catalyzes the synthesis of the hydroxymethylpyrimidine phosphate (HMP-P) moiety of thiamine from aminoimidazole ribotide (AIR) in a radical S-adenosyl-L-methionine (SAM)-dependent reaction.
  Evidence for the pathway: by sequence model
Member: Thiazole synthase, gene thiG (PSHAa0483), UniProt Q3IFN6, EC 2.8.1.10
  [ThiS sulfur-carrier protein]-C-terminal-Gly-aminoethanethioate + 2-iminoacetate + 1-deoxy-D-xylulose 5-phosphate = [ThiS sulfur-carrier protein]-C-terminal Gly-Gly + 2-[(2R,5Z)-2-carboxy-4-methylthiazol-5(2H)-ylidene]ethyl phosphate + 2 H2O + H(+) [RHEA:26297]
  Location: Cytoplasm
  Function: Catalyzes the rearrangement of 1-deoxy-D-xylulose 5-phosphate (DXP) to produce the thiazole phosphate moiety of thiamine. Sulfur is provided by the thiocarboxylate moiety of the carrier protein ThiS. In vitro, sulfur can be provided by H(2)S.
  Evidence for the pathway: by sequence model
